Target: CDK4+CDKN2A
Organism: Homo sapiens
Identifier: complex of P11802_Q8N726

Regulation collected from pathway and interaction resources:
- SERTAD1 (SERTA domain-containing protein 1) inhibits CDK4+CDKN2A [SPIKE; PMID 18319725]

Intercellular roles and location: intracellular